Reaction: 2-oxosuccinamate + a reduced two electron carrier = 2-hydroxysuccinamate + Acceptor
Not balanced or not checked.

The same reaction in each source database:
- MetaCyc: 2-oxosuccinamate + a reduced two electron carrier => 2-hydroxysuccinamate + an oxidized electron carrier
- ModelSEED: 2-Oxosuccinamate + Donor-H2 = 2-hydroxysuccinamate + Acceptor

Names: RXN-6561.c

Source identifiers: MetaCyc RXN-6561, ModelSEED rxn24176
MetaNetX MNXR121864
